Reaction: [2Fe-2S](2+) + IscU scaffold protein = IscU with bound [2Fe-2S] cluster
Not balanced or not checked.
Compounds:
- [2Fe-2S](2+) (MNXM1107419; chebi:33737), Fe2S2, charge 2, SMILES S1[Fe+]S[Fe+]1
- IscU scaffold protein (MNXM147128; biggM:iscu)
- IscU with bound [2Fe-2S] cluster (MNXM147129; biggM:iscu_2fe2s)

The same reaction in each source database:
- BiGG: [2Fe-2S] iron-sulfur cluster + IscU scaffold protein = 4 H+ + IscU with bound [2Fe-2S] cluster

Names: ISC [2Fe-2S] Transfer

Source identifiers: BiGG I2FE2ST
MetaNetX MNXR100769
